Relations of Homo sapiens NEU2 in HumanCyc, through Pathway Commons
These relations were computed from reaction records, so a cited paper may support only one of the underlying steps.

NEU2 controls production of N-acetylneuraminate [PMID 10191093, 15501818]; oligosaccharide.